# S15 - Corynebacteriaceae

Organism: Corynebacteriaceae
Source: RegPrecise 3
Regulator type: RNA regulatory element
Genomes: Corynebacterium efficiens YS-314 (1 genes); Corynebacterium glutamicum ATCC 13032 (1 genes); Corynebacterium diphtheriae NCTC 13129 (1 genes); Corynebacterium urealyticum DSM 7109 (1 genes); Corynebacterium aurimucosum ATCC 700975 (1 genes); Corynebacterium amycolatum SK46 (1 genes); Corynebacterium kroppenstedtii DSM 44385 (1 genes)

Regulated gene orthologs, most conserved first:
- rpsO (30S ribosomal protein S15): 7 of 7 genomes (CE1869, cg2167, DIP1468, cur_0858, cauri_1521, CORAM0001_0816, ckrop_1135)

Biological process: Ribosome biogenesis
Regulator family: RF00114
